MNXR170216: reaction in the MetaNetX namespace

Reaction: excited coelenteramide h monoanion (MNXM1107228) + CO2 (MNXM13) + H(+) (MNXM1) = coelenterazine h dioxetanone (MNXM745407)
Mass and charge balanced.
Compounds:
- excited coelenteramide h monoanion (MNXM1107228; chebi:138275), C25H20N3O2, charge -1, SMILES O=C(CC1=CC=CC=C1)[N-]C1=NC=C(C2=CC=C(O)C=C2)N=C1CC1=CC=CC=C1
- CO2 (MNXM13; chebi:16526), CO2, charge 0, SMILES O=C=O
- H(+) (MNXM1; mnx:PROTON), H, charge 1, SMILES [H+]
- coelenterazine h dioxetanone (MNXM745407; chebi:138063), C26H21N3O4, charge 0, SMILES O=C1OOC1(CC1=CC=CC=C1)NC1=NC=C(C2=CC=C(O)C=C2)N=C1CC1=CC=CC=C1

The same reaction in each source database:
- Rhea 54124: coelenterazine h dioxetanone = excited coelenteramide h monoanion + CO2 + H(+)
